EC 3.1.3.5: 5'-nucleotidase (BRENDA) (part 8 of 8)
Reaction: A 5'-ribonucleotide + H2O = a ribonucleoside + phosphate

Miliutina, M.; Janke, J.; Hassan, S.; Zaib, S.; Iqbal, J.; Lecka, J.; Sevigny, J.; Villinger, A.; Friedrich, A.; Lochbrunner, S.; Langer, P. A domino reaction of 3-chlorochromones with aminoheterocycles. Synthesis of pyrazolopyridines and benzofuropyridines and their optical and ecto-5'-nucleotidase inhibitory effects (2018), Org. Biomol. Chem., 16, 717-732 .
Organisms: Homo sapiens, Rattus norvegicus
Protein: NT5E (P21589) [Homo sapiens]; Nt5e (P21588) [Rattus norvegicus]
Substrates and products: 5'-AMP + H2O -> adenosine + phosphate [Homo sapiens, Rattus norvegicus]
Inhibitors (-): 1-pentyl-1H-benzofuro[3,2-b]pyrrolo[3,2-e]pyridine-3-carbonitrile [Homo sapiens, Rattus norvegicus]; 1-tert-butyl-1H-benzofuro[3,2-b]pyrrolo[3,2-e]pyridine-3-carbonitrile [Homo sapiens, Rattus norvegicus]; 1-tert-butyl-5-chloro-6-(2-hydroxy-5-methylphenyl)-1H-pyrrolo[2,3-b]pyridine-3-carbonitrile [Homo sapiens, Rattus norvegicus]; 1-tert-butyl-5-chloro-6-(2-hydroxyphenyl)-1H-pyrrolo[2,3-b]pyridine-3-carbonitrile [Homo sapiens, Rattus norvegicus]; 2-(3-methyl-1,5-diphenyl-1H-pyrazolo[3,4-b]pyridin-6-yl)phenol [Homo sapiens, Rattus norvegicus]; 2-(5-chloro-1,3-dimethyl-1H-pyrazolo[3,4-b]pyridin-6-yl)-4-methylphenol [Homo sapiens, Rattus norvegicus]; 2-(5-chloro-1,3-dimethyl-1H-pyrazolo[3,4-b]pyridin-6-yl)-5-methoxyphenol [Homo sapiens, Rattus norvegicus]; 2-(5-chloro-1,3-dimethyl-1H-pyrazolo[3,4-b]pyridin-6-yl)phenol [Homo sapiens, Rattus norvegicus]; 2-(5-chloro-3-methyl-1-p-tolyl-1H-pyrazolo[3,4-b]pyridin-6-yl)-4-methylphenol [Homo sapiens, Rattus norvegicus]; 2-(5-chloro-3-methyl-1-p-tolyl-1H-pyrazolo[3,4-b]pyridin-6-yl)phenol [Homo sapiens, Rattus norvegicus]; 2-(5-chloro-3-methyl-1-phenyl-1H-pyrazolo[3,4-b]pyridin-6-yl)-4-methylphenol [Homo sapiens, Rattus norvegicus]; 2-(5-chloro-3-methyl-1-phenyl-1H-pyrazolo[3,4-b]pyridin-6-yl)-5-methoxyphenol [Homo sapiens, Rattus norvegicus]; 2-(5-chloro-3-methyl-1-phenyl-1H-pyrazolo[3,4-b]pyridin-6-yl)phenol [Homo sapiens, Rattus norvegicus]; 3,8-dimethyl-1-p-tolyl-1H-benzofuro[3,2-b]pyrazolo[4,3-e]pyridine [Homo sapiens, Rattus norvegicus]; 3,8-dimethyl-1-phenyl-1H-benzofuro[3,2-b]pyrazolo[4,3-e]pyridine [Homo sapiens, Rattus norvegicus]; 3-methyl-1-p-tolyl-1H-benzofuro[3,2-b]pyrazolo[4,3-e]pyridine [Homo sapiens, Rattus norvegicus]; 3-methyl-1-phenyl-1H-benzofuro[3,2-b]pyrazolo[4,3-e]pyridine [Homo sapiens, Rattus norvegicus]; 5-chloro-3-methyl-1-phenyl-6-(2-propoxyphenyl)-1H-pyrazolo[3,4-b]pyridine [Homo sapiens, Rattus norvegicus]; 5-chloro-6-(2-(heptyloxy)phenyl)-3-methyl-1-phenyl-1H-pyrazolo[3,4-b]pyridine [Homo sapiens, Rattus norvegicus]; 5-chloro-6-(2-hydroxy-5-methylphenyl)-2-phenyl-2H-pyrazolo[3,4-b]pyridin-3-ol [Homo sapiens, Rattus norvegicus]; 5-chloro-6-(2-hydroxyphenyl)-2-phenyl-2H-pyrazolo[3,4-b]pyridin-3-ol [Homo sapiens, Rattus norvegicus]; 5-chloro-6-(2-methoxyphenyl)-3-methyl-1-phenyl-1H-pyrazolo[3,4-b]pyridine [Homo sapiens, Rattus norvegicus]; 6-chloro-7-(2-hydroxy-5-methylphenyl)pyrido[2,3-d]pyrimidine-2,4(1H,3H)-dione [Homo sapiens, Rattus norvegicus]; 6-chloro-7-(2-hydroxyphenyl)-1-methylpyrido[2,3-d]pyrimidine-2,4(1H,3H)-dione [Homo sapiens, Rattus norvegicus]; 6-chloro-7-(2-hydroxyphenyl)pyrido[2,3-d]pyrimidine-2,4(1H,3H)-dione [Homo sapiens, Rattus norvegicus]; 7-methoxy-3-methyl-1-phenyl-1H-benzofuro[3,2-b]pyrazolo[4,3-e]pyridine [Homo sapiens, Rattus norvegicus]; alpha,beta-methylene-ADP [Homo sapiens, Rattus norvegicus]; sulfamic acid [Homo sapiens, Rattus norvegicus]
IC50: 0.00032 mM for 2-(5-chloro-3-methyl-1-p-tolyl-1H-pyrazolo[3,4-b]pyridin-6-yl)-4-methylphenol (at pH 7.5 and 37°C) [Homo sapiens]; 0.00067 mM for 2-(5-chloro-3-methyl-1-phenyl-1H-pyrazolo[3,4-b]pyridin-6-yl)-5-methoxyphenol (at pH 7.5 and 37°C) [Rattus norvegicus]; 0.00129 mM for 6-chloro-7-(2-hydroxyphenyl)-1-methylpyrido[2,3-d]pyrimidine-2,4(1H,3H)-dione (at pH 7.5 and 37°C) [Homo sapiens]; 0.00203 mM for 2-(5-chloro-1,3-dimethyl-1H-pyrazolo[3,4-b]pyridin-6-yl)-5-methoxyphenol (at pH 7.5 and 37°C) [Rattus norvegicus]; 0.00214 mM for 6-chloro-7-(2-hydroxyphenyl)-1-methylpyrido[2,3-d]pyrimidine-2,4(1H,3H)-dione (at pH 7.5 and 37°C) [Rattus norvegicus]; 0.00263 mM for 2-(5-chloro-1,3-dimethyl-1H-pyrazolo[3,4-b]pyridin-6-yl)-5-methoxyphenol (at pH 7.5 and 37°C) [Homo sapiens]; 0.00326 mM for 2-(5-chloro-1,3-dimethyl-1H-pyrazolo[3,4-b]pyridin-6-yl)-4-methylphenol (at pH 7.5 and 37°C) [Homo sapiens]; 0.00346 mM for 2-(5-chloro-3-methyl-1-p-tolyl-1H-pyrazolo[3,4-b]pyridin-6-yl)phenol (at pH 7.5 and 37°C) [Homo sapiens]; 0.00352 mM for 6-chloro-7-(2-hydroxy-5-methylphenyl)pyrido[2,3-d]pyrimidine-2,4(1H,3H)-dione (at pH 7.5 and 37°C) [Rattus norvegicus]; 0.00463 mM for 3,8-dimethyl-1-p-tolyl-1H-benzofuro[3,2-b]pyrazolo[4,3-e]pyridine (at pH 7.5 and 37°C) [Homo sapiens]; 0.00521 mM for 6-chloro-7-(2-hydroxyphenyl)pyrido[2,3-d]pyrimidine-2,4(1H,3H)-dione (at pH 7.5 and 37°C) [Homo sapiens]; 0.00543 mM for 1-tert-butyl-1H-benzofuro[3,2-b]pyrrolo[3,2-e]pyridine-3-carbonitrile (at pH 7.5 and 37°C) [Rattus norvegicus]; 0.00566 mM for 3,8-dimethyl-1-phenyl-1H-benzofuro[3,2-b]pyrazolo[4,3-e]pyridine (at pH 7.5 and 37°C) [Homo sapiens]; 0.00573 mM for 2-(5-chloro-3-methyl-1-phenyl-1H-pyrazolo[3,4-b]pyridin-6-yl)-4-methylphenol (at pH 7.5 and 37°C) [Homo sapiens]; 0.00645 mM for 3-methyl-1-phenyl-1H-benzofuro[3,2-b]pyrazolo[4,3-e]pyridine (at pH 7.5 and 37°C) [Rattus norvegicus]; 0.00729 mM for 1-pentyl-1H-benzofuro[3,2-b]pyrrolo[3,2-e]pyridine-3-carbonitrile (at pH 7.5 and 37°C) [Rattus norvegicus]; 0.00732 mM for 3-methyl-1-p-tolyl-1H-benzofuro[3,2-b]pyrazolo[4,3-e]pyridine (at pH 7.5 and 37°C) [Homo sapiens]; 0.00921 mM for 1-tert-butyl-1H-benzofuro[3,2-b]pyrrolo[3,2-e]pyridine-3-carbonitrile (at pH 7.5 and 37°C) [Homo sapiens]; 0.0103 mM for 5-chloro-6-(2-hydroxyphenyl)-2-phenyl-2H-pyrazolo[3,4-b]pyridin-3-ol (at pH 7.5 and 37°C) [Homo sapiens]; 0.0105 mM for 2-(5-chloro-3-methyl-1-phenyl-1H-pyrazolo[3,4-b]pyridin-6-yl)-5-methoxyphenol (at pH 7.5 and 37°C) [Homo sapiens]; 0.0111 mM for 2-(5-chloro-3-methyl-1-p-tolyl-1H-pyrazolo[3,4-b]pyridin-6-yl)phenol (at pH 7.5 and 37°C) [Rattus norvegicus]; 0.0111 mM for 3-methyl-1-phenyl-1H-benzofuro[3,2-b]pyrazolo[4,3-e]pyridine (at pH 7.5 and 37°C) [Homo sapiens]; 0.0124 mM for 7-methoxy-3-methyl-1-phenyl-1H-benzofuro[3,2-b]pyrazolo[4,3-e]pyridine (at pH 7.5 and 37°C) [Homo sapiens]; 0.0137 mM for 1-pentyl-1H-benzofuro[3,2-b]pyrrolo[3,2-e]pyridine-3-carbonitrile (at pH 7.5 and 37°C) [Homo sapiens]; 0.0171 mM for 6-chloro-7-(2-hydroxy-5-methylphenyl)pyrido[2,3-d]pyrimidine-2,4(1H,3H)-dione (at pH 7.5 and 37°C) [Homo sapiens]; 0.0184 mM for 5-chloro-6-(2-methoxyphenyl)-3-methyl-1-phenyl-1H-pyrazolo[3,4-b]pyridine (at pH 7.5 and 37°C) [Homo sapiens]; 0.0235 mM for 2-(5-chloro-1,3-dimethyl-1H-pyrazolo[3,4-b]pyridin-6-yl)-4-methylphenol (at pH 7.5 and 37°C) [Rattus norvegicus]; 0.0421 mM for sulfamic acid (at pH 7.5 and 37°C) [Homo sapiens]; 0.0773 mM for sulfamic acid (at pH 7.5 and 37°C) [Rattus norvegicus]; 0.1 mM for 1-tert-butyl-5-chloro-6-(2-hydroxy-5-methylphenyl)-1H-pyrrolo[2,3-b]pyridine-3-carbonitrile (IC50 above 0.1 mM, at pH 7.5 and 37°C) [Homo sapiens, Rattus norvegicus]; 0.1 mM for 1-tert-butyl-5-chloro-6-(2-hydroxyphenyl)-1H-pyrrolo[2,3-b]pyridine-3-carbonitrile (IC50 above 0.1 mM, at pH 7.5 and 37°C) [Homo sapiens, Rattus norvegicus]; 0.1 mM for 2-(3-methyl-1,5-diphenyl-1H-pyrazolo[3,4-b]pyridin-6-yl)phenol (IC50 above 0.1 mM, at pH 7.5 and 37°C) [Homo sapiens, Rattus norvegicus]; 0.1 mM for 2-(5-chloro-3-methyl-1-p-tolyl-1H-pyrazolo[3,4-b]pyridin-6-yl)-4-methylphenol (IC50 above 0.1 mM, at pH 7.5 and 37°C) [Rattus norvegicus]
IC50: 0.1 mM for 2-(5-chloro-3-methyl-1-phenyl-1H-pyrazolo[3,4-b]pyridin-6-yl)-4-methylphenol (IC50 above 0.1 mM, at pH 7.5 and 37°C) [Rattus norvegicus]; 0.1 mM for 2-(5-chloro-3-methyl-1-phenyl-1H-pyrazolo[3,4-b]pyridin-6-yl)phenol (IC50 above 0.1 mM, at pH 7.5 and 37°C) [Homo sapiens, Rattus norvegicus]; 0.1 mM for 3,8-dimethyl-1-p-tolyl-1H-benzofuro[3,2-b]pyrazolo[4,3-e]pyridine (IC50 above 0.1 mM, at pH 7.5 and 37°C) [Rattus norvegicus]; 0.1 mM for 3,8-dimethyl-1-phenyl-1H-benzofuro[3,2-b]pyrazolo[4,3-e]pyridine (IC50 above 0.1 mM, at pH 7.5 and 37°C) [Rattus norvegicus]; 0.1 mM for 3-methyl-1-p-tolyl-1H-benzofuro[3,2-b]pyrazolo[4,3-e]pyridine (IC50 above 0.1 mM, at pH 7.5 and 37°C) [Rattus norvegicus]; 0.1 mM for 5-chloro-3-methyl-1-phenyl-6-(2-propoxyphenyl)-1H-pyrazolo[3,4-b]pyridine (IC50 above 0.1 mM, at pH 7.5 and 37°C) [Homo sapiens, Rattus norvegicus]; 0.1 mM for 5-chloro-6-(2-(heptyloxy)phenyl)-3-methyl-1-phenyl-1H-pyrazolo[3,4-b]pyridine (IC50 above 0.1 mM, at pH 7.5 and 37°C) [Homo sapiens, Rattus norvegicus]; 0.1 mM for 5-chloro-6-(2-hydroxy-5-methylphenyl)-2-phenyl-2H-pyrazolo[3,4-b]pyridin-3-ol (IC50 above 0.1 mM, at pH 7.5 and 37°C) [Homo sapiens, Rattus norvegicus]; 0.1 mM for 5-chloro-6-(2-hydroxyphenyl)-2-phenyl-2H-pyrazolo[3,4-b]pyridin-3-ol (IC50 above 0.1 mM, at pH 7.5 and 37°C) [Rattus norvegicus]; 0.1 mM for 5-chloro-6-(2-methoxyphenyl)-3-methyl-1-phenyl-1H-pyrazolo[3,4-b]pyridine (IC50 above 0.1 mM, at pH 7.5 and 37°C) [Rattus norvegicus]; 0.1 mM for 6-chloro-7-(2-hydroxyphenyl)pyrido[2,3-d]pyrimidine-2,4(1H,3H)-dione (IC50 above 0.1 mM, at pH 7.5 and 37°C) [Rattus norvegicus]; 0.1 mM for 7-methoxy-3-methyl-1-phenyl-1H-benzofuro[3,2-b]pyrazolo[4,3-e]pyridine (IC50 above 0.1 mM, at pH 7.5 and 37°C) [Rattus norvegicus]
Localisation: plasma membrane [Homo sapiens, Rattus norvegicus]
Cloning: expressed in COS-7 cells [Homo sapiens, Rattus norvegicus]
Names used: CD73 [Homo sapiens, Rattus norvegicus]; e5'NT [Homo sapiens, Rattus norvegicus]; ecto-5'-nucleotidase [Homo sapiens, Rattus norvegicus]

Doleski, P.H.; Mendes, R.E.; Leal, D.B.; Bottari, N.B.; Piva, M.M.; Da Silva, E.S.; Gabriel, M.E.; Lucca, N.J.; Schwertz, C.I.; Giacomim, P.; Morsch, V.M.; Schetinger, M.R.; Baldissera, M.D.; Da Silva, A.S. Seric and hepatic NTPDase and 5'nucleotidase activities of rats experimentally infected by Fasciola hepatica (2016), Parasitology, 143, 551-556 .
Organisms: Rattus norvegicus
Substrates and products: 5'-AMP + H2O -> adenosine + phosphate
Metals and ions: Mg2+ (5 mM used in assay conditions)
Expression: up-regulated (an infection with Fasciola hepatica leads to 68% higher enzyme activity 87 days after infection in serum and tissue)
Source tissue: liver; serum
Names used: 5'nucleotidase

Rahimova, R.; Fontanel, S.; Lionne, C.; Jordheim, L.P.; Peyrottes, S.; Chaloin, L. Identification of allosteric inhibitors of the ecto-5'-nucleotidase (CD73) targeting the dimer interface (2018), PLoS Comput. Biol., 14, e1005943 .
Organisms: Homo sapiens
Protein: NT5E (P21589)
Substrates and products: 5'-AMP + H2O -> adenosine + phosphate
Inhibitors (-): (2E)-5-(5-methylfuran-2-yl)-N-(2-methylphenyl)-3-oxo-2-(2-oxo-1,2-dihydro-3H-indol-3-ylidene)-2,3-dihydro-5H-[1,3]thiazolo[3,2-a]pyrimidine-6-carboxamide (67% inhibition at 0.005 mM); (2Z)-2-[[3-(3-fluoro-4-methoxyphenyl)-1-phenyl-1H-pyrazol-4-yl]methylidene]-6-[(4-methylphenyl)methyl]-7H-[1,3]thiazolo[3,2-b][1,2,4]triazine-3,7(2H)-dione (61% inhibition at 0.005 mM); 2,3,5-tri-O-benzyl-1-O-(4-nitrobenzoyl)-D-arabinofuranose (68% inhibition at 0.005 mM); 2-((4'-cyano-4,4''-dimethoxy-[1,1':3',1''-terphenyl]-5'-yl)thio)-N-(3-cyano-4,5,6,7-tetrahydrobenzo[b]thiophen-2-yl)acetamide (73% inhibition at 0.005 mM); 2-(3,4-dihydroisoquinolin-2(1H)-yl)-N-[4-[1-(4-methylbenzoyl)-2,3-dihydro-1H-indol-5-yl]-5-sulfanyl-1,3-thiazol-2-yl]acetamide (74% inhibition at 0.005 mM); 3-[4,5-di([1,1'-biphenyl]-4-yl)-1H-imidazol-2-yl]-1H-indole (93% inhibition at 0.005 mM); 4-(4-[1-[(3-chlorophenyl)methyl]-4-hydroxy-1H-[1,2,3]triazolo[4,5-c]pyridin-6-yl]piperidine-1-sulfonyl)-N-cycloheptylbenzene-1-sulfonamide (63% inhibition at 0.005 mM); 4-(6-[[2-(4-aminophenyl)-1H-benzimidazol-5-yl]methyl]-1H-benzimidazol-2-yl)aniline (78% inhibition at 0.005 mM); 6-(4-ethoxyphenyl)-3-(4-methylphenyl)-N-(2-phenylethyl)-1H-pyrazolo[3,4-b]pyridine-4-carboxamide (65% inhibition at 0.005 mM); ADP (competitive inhibitor); alpha,beta-methylene-ADP (competitive inhibitor); ATP (competitive inhibitor); ethyl 4-(2-((4'-cyano-4''-methoxy-4-methyl-[1,1':3',1''-terphenyl]-5'-yl)thio)acetamido)benzoate (80% inhibition at 0.005 mM); MEDI9447 (non-competitive inhibitor); N-(4-methylcyclohexyl)-1-(2-phenyl-1H-benzimidazole-5-sulfonyl)piperidine-3-carboxamide (17% inhibition at 0.005 mM); N-[4-[5-([2-[2-(4-methoxybenzoyl)hydrazinyl]-2-oxoethyl]sulfanyl)-4-(4-methoxyphenyl)-4H-1,2,4-triazol-3-yl]phenyl]-4-methylbenzene-1-sulfonamide (64% inhibition at 0.005 mM)
Ki: 0.00046 mM for 4-(4-[1-[(3-chlorophenyl)methyl]-4-hydroxy-1H-[1,2,3]triazolo[4,5-c]pyridin-6-yl]piperidine-1-sulfonyl)-N-cycloheptylbenzene-1-sulfonamide (at pH 7.0 and 37°C); 0.00053 mM for 3-[4,5-di([1,1'-biphenyl]-4-yl)-1H-imidazol-2-yl]-1H-indole (at pH 7.0 and 37°C); 0.00068 mM for ethyl 4-(2-((4'-cyano-4''-methoxy-4-methyl-[1,1':3',1''-terphenyl]-5'-yl)thio)acetamido)benzoate (at pH 7.0 and 37°C); 0.0012 mM for 2-((4'-cyano-4,4''-dimethoxy-[1,1':3',1''-terphenyl]-5'-yl)thio)-N-(3-cyano-4,5,6,7-tetrahydrobenzo[b]thiophen-2-yl)acetamide (at pH 7.0 and 37°C); 0.00122 mM for 2-(3,4-dihydroisoquinolin-2(1H)-yl)-N-[4-[1-(4-methylbenzoyl)-2,3-dihydro-1H-indol-5-yl]-5-sulfanyl-1,3-thiazol-2-yl]acetamide (at pH 7.0 and 37°C); 0.0013 mM for (2E)-5-(5-methylfuran-2-yl)-N-(2-methylphenyl)-3-oxo-2-(2-oxo-1,2-dihydro-3H-indol-3-ylidene)-2,3-dihydro-5H-[1,3]thiazolo[3,2-a]pyrimidine-6-carboxamide (at pH 7.0 and 37°C); 0.0027 mM for 6-(4-ethoxyphenyl)-3-(4-methylphenyl)-N-(2-phenylethyl)-1H-pyrazolo[3,4-b]pyridine-4-carboxamide (at pH 7.0 and 37°C); 0.0049 mM for N-[4-[5-([2-[2-(4-methoxybenzoyl)hydrazinyl]-2-oxoethyl]sulfanyl)-4-(4-methoxyphenyl)-4H-1,2,4-triazol-3-yl]phenyl]-4-methylbenzene-1-sulfonamide (at pH 7.0 and 37°C); 0.0061 mM for 4-(6-[[2-(4-aminophenyl)-1H-benzimidazol-5-yl]methyl]-1H-benzimidazol-2-yl)aniline (at pH 7.0 and 37°C); 0.00939 mM for N-(4-methylcyclohexyl)-1-(2-phenyl-1H-benzimidazole-5-sulfonyl)piperidine-3-carboxamide (at pH 7.0 and 37°C); 0.0172 mM for 2,3,5-tri-O-benzyl-1-O-(4-nitrobenzoyl)-D-arabinofuranose (at pH 7.0 and 37°C)
Localisation: cell surface; extracellular
Cloning: expressed in Sf9 insect cells
Purification: HisTrap column chromatography
Names used: CD73; ecto-5'-nucleotidase

Cividini, F.; Tozzi, M.G.; Galli, A.; Pesi, R.; Camici, M.; Dumontet, C.; Jordheim, L.P.; Allegrini, S. Cytosolic 5'-nucleotidase II interacts with the leucin rich repeat of NLR family member Ipaf (2015), PLoS ONE, 10, e0121525 .
Organisms: Homo sapiens
Protein: NT5C2 (P49902)
Natural substrates and products: 5'-GMP + H2O -> guanosine + phosphate (preferred substrate); 5'-IMP + H2O -> inosine + phosphate (preferred substrate)
Localisation: cytosol
Source tissue: A-549 cell; HEK-293T cell; MDA-MB-231 cell
Cloning: expressed in Saccharomyces cerevisiae strain Y187 and Escherichia coli BL21 (DE3) cells
Purification: Ni-NTA agarose bead chromatography
Names used: cN-II; cytosolic 5'-nucleotidase II

Zakataeva, N.P.; Romanenkov, D.V.; Yusupova, Y.R.; Skripnikova, V.S.; Asahara, T.; Gronskiy, S.V. Identification, heterologous expression, and functional characterization of Bacillus subtilis YutF, a HAD superfamily 5'-nucleotidase with broad substrate specificity (2016), PLoS ONE, 11, e0167580 .
Organisms: Bacillus subtilis, Bacillus subtilis 168
Protein: yutF (O32125) [Bacillus subtilis, Bacillus subtilis 168]
Natural substrates and products: a 5'-ribonucleotide + H2O -> a ribonucleoside + phosphate [Bacillus subtilis]
Substrates and products: 4-nitrophenyl phosphate + H2O -> 4-nitrophenol + phosphate (best substrate, very high activity) [Bacillus subtilis]; 5'-ADP + H2O -> AMP + phosphate (very low activity) [Bacillus subtilis]; 5'-AMP + H2O -> adenosine + phosphate (low activity) [Bacillus subtilis, Bacillus subtilis 168]; 5'-ATP + H2O -> ADP + phosphate (very low activity) [Bacillus subtilis]; 5'-CTP + H2O -> CDP + phosphate (low activity) [Bacillus subtilis]; 5'-dAMP + H2O -> deoxyadenosine + phosphate (low activity) [Bacillus subtilis, Bacillus subtilis 168]; 5'-dGMP + H2O -> deoxyguanosine + phosphate (low activity) [Bacillus subtilis]; 5'-dIMP + H2O -> deoxyinosine + phosphate (low activity) [Bacillus subtilis]; 5'-GDP + H2O -> GMP + phosphate (very low activity) [Bacillus subtilis]; 5'-GMP + H2O -> guanosine + phosphate (low activity) [Bacillus subtilis]; 5'-GTP + H2O -> GDP + phosphate (very low activity) [Bacillus subtilis]; 5'-IDP + H2O -> IMP + phosphate (very low activity) [Bacillus subtilis]; 5'-IMP + H2O -> inosine + phosphate (low activity) [Bacillus subtilis]; 5'-UMP + H2O -> uridine + phosphate (low activity) [Bacillus subtilis, Bacillus subtilis 168]; 5'-XMP + H2O -> xanthosine + phosphate (third best substrate) [Bacillus subtilis]; 5-phosphoribosyl-1-diphosphate + H2O -> ? [Bacillus subtilis]; D-glucose 6-phosphate + H2O -> D-glucose + phosphate (very low activity) [Bacillus subtilis]; D-ribose 5-phosphate + H2O -> D-ribose + phosphate (second best substrate) [Bacillus subtilis, Bacillus subtilis 168]; ITP + H2O -> IDP + phosphate (very low activity) [Bacillus subtilis]; no activity with 3'-CMP, 3'-AMP, and UDP-D-glucose [Bacillus subtilis, Bacillus subtilis 168]; UTP + H2O -> UDP + phosphate (very low activity) [Bacillus subtilis]
Metals and ions: Mg2+ (absolute requirement for Mg2+, 5 mM is the optimal concentration) [Bacillus subtilis]
KM: 1.27 mM for 5-phosphoribosyl-1-diphosphate (at pH 8.9 and 25°C) [Bacillus subtilis]; 1.53 mM for 5'-XMP (at pH 8.9 and 25°C) [Bacillus subtilis]; 1.64 mM for 4-nitrophenyl phosphate (at pH 8.9 and 25°C) [Bacillus subtilis]; 6.65 mM for 5'-GMP (at pH 8.9 and 25°C) [Bacillus subtilis]; 24 mM for D-ribose 5-phosphate (at pH 8.9 and 25°C) [Bacillus subtilis]
kcat: 0.06 s-1 for 5'-GMP (at pH 8.9 and 25°C) [Bacillus subtilis]; 0.17 s-1 for 5-phosphoribosyl-1-diphosphate (at pH 8.9 and 25°C) [Bacillus subtilis]; 0.31 s-1 for 5'-XMP (at pH 8.9 and 25°C) [Bacillus subtilis]; 1.84 s-1 for D-ribose 5-phosphate (at pH 8.9 and 25°C) [Bacillus subtilis]; 61 s-1 for 4-nitrophenyl phosphate (at pH 8.9 and 25°C) [Bacillus subtilis]
kcat/KM: 0.009 mM-1 s-1 for 5'-GMP (at pH 8.9 and 25°C) [Bacillus subtilis]; 0.077 mM-1 s-1 for D-ribose 5-phosphate (at pH 8.9 and 25°C) [Bacillus subtilis]; 0.13 mM-1 s-1 for 5-phosphoribosyl-1-diphosphate (at pH 8.9 and 25°C) [Bacillus subtilis]; 0.21 mM-1 s-1 for 5'-XMP (at pH 8.9 and 25°C) [Bacillus subtilis]; 37 mM-1 s-1 for 4-nitrophenyl phosphate (at pH 8.9 and 25°C) [Bacillus subtilis]
Specific activity: 0.0245 µmol/min/mg (at pH 8.9 and 25°C) [Bacillus subtilis]
Subunits: homodimer (2 * 29200, His6-tagged enzyme, calculated from amino acid sequence) [Bacillus subtilis]; homodimer (2 * 30000, His6-tagged enzyme, SDS-PAGE) [Bacillus subtilis]
Molecular weight: 65000 Da (gel filtration) [Bacillus subtilis]
pH optimum: 6-6.5 (in 100 mM MES buffer with 5'-IMP as a substrate) [Bacillus subtilis]; 8.7-9 (in 100 mM Tris-HCl with 4-nitrophenyl phosphate as substrate) [Bacillus subtilis]
Cloning: expressed in Escherichia coli BL21(DE3) cells [Bacillus subtilis]
Purification: HisTrap column chromatography and Sephadex G-25 gel filtration [Bacillus subtilis]
Names used: YutF [Bacillus subtilis]

Saeed, A.; Ejaz, S.; Shehzad, M.; Hassan, S.; Al-Rashida, M.; Lecka, J.; Sevigny, J.; Iqbal, J. 3-(5-(Benzylideneamino)thiazol-3-yl)-2H-chromen-2-ones A new class of alkaline phosphatase and ecto-5'-nucleotidase inhibitors (2016), RSC Adv., 6, 21026-21036 .
Organisms: Homo sapiens, Rattus norvegicus
Substrates and products: 5'-AMP + H2O -> adenosine + phosphate [Homo sapiens, Rattus norvegicus]
Metals and ions: Ca2+ (1 mM used in assay conditions) [Homo sapiens, Rattus norvegicus]; Mg2+ (2 mM used in assay conditions) [Homo sapiens, Rattus norvegicus]
Inhibitors (-): 3-(2-(3,4,5-trimethoxybenzylideneamino)thiazol-4-yl)-2Hchromen-2-one [Homo sapiens, Rattus norvegicus]; 3-(2-(3-chlorobenzylideneamino)thiazol-4-yl)-2H-chromen-2-one [Homo sapiens, Rattus norvegicus]; 3-(2-(3-methoxy-4-phenoxybenzylideneamino)thiazol-4-yl)-2H-chromen-2-one [Homo sapiens, Rattus norvegicus]; 3-(2-(3-nitrobenzylideneamino)thiazol-4-yl)-2H-chromen-2-one [Homo sapiens, Rattus norvegicus]; 3-(2-(4-bromobenzylideneamino)thiazol-4-yl)-2H-chromen-2-one [Homo sapiens, Rattus norvegicus]; 3-(2-(4-chlorobenzylideneamino)thiazol-4-yl)-2H-chromen-2-one [Homo sapiens, Rattus norvegicus]; 3-(2-(4-fluorobenzylideneamino)thiazol-4-yl)-2H-chromen-2-one [Homo sapiens, Rattus norvegicus]; 3-(2-(furan-2-ylmethyleneamino)thiazol-4-yl)-2H-chromen-2-one [Homo sapiens, Rattus norvegicus]; sulfamic acid [Homo sapiens, Rattus norvegicus]
IC50: 0.00025 mM for 3-(2-(3-nitrobenzylideneamino)thiazol-4-yl)-2H-chromen-2-one (at pH 7.4 and 37°C) [Homo sapiens]; 0.00028 mM for 3-(2-(4-chlorobenzylideneamino)thiazol-4-yl)-2H-chromen-2-one (at pH 7.4 and 37°C) [Homo sapiens]; 0.00041 mM for 3-(2-(3-methoxy-4-phenoxybenzylideneamino)thiazol-4-yl)-2H-chromen-2-one (at pH 7.4 and 37°C) [Homo sapiens]; 0.000438 mM for 3-(2-(4-bromobenzylideneamino)thiazol-4-yl)-2H-chromen-2-one (at pH 7.4 and 37°C) [Homo sapiens]; 0.00092 mM for 3-(2-(furan-2-ylmethyleneamino)thiazol-4-yl)-2H-chromen-2-one (at pH 7.4 and 37°C) [Homo sapiens]; 0.00223 mM for 3-(2-(3-chlorobenzylideneamino)thiazol-4-yl)-2H-chromen-2-one (at pH 7.4 and 37°C) [Homo sapiens]; 0.00515 mM for 3-(2-(4-fluorobenzylideneamino)thiazol-4-yl)-2H-chromen-2-one (at pH 7.4 and 37°C) [Homo sapiens]; 0.0102 mM for 3-(2-(3,4,5-trimethoxybenzylideneamino)thiazol-4-yl)-2Hchromen-2-one (at pH 7.4 and 37°C) [Homo sapiens]; 0.0421 mM for sulfamic acid (at pH 7.4 and 37°C) [Homo sapiens]; 0.0773 mM for sulfamic acid (at pH 7.4 and 37°C) [Rattus norvegicus]
Names used: e5'NT [Homo sapiens, Rattus norvegicus]; ecto-5'-nucleotidase [Homo sapiens, Rattus norvegicus]

Al-Haj, L.; Khabar, K.S.A. The intracellular pyrimidine 5'-nucleotidase NT5C3A is a negative epigenetic factor in interferon and cytokine signaling (2018), Sci. Signal., 11, eaal2434 .
Organisms: Homo sapiens
Natural substrates and products: a 5'-ribonucleotide + H2O -> a ribonucleoside + phosphate
Function: malfunction (enzyme knockdown enhances tumor necrosis factor-stimulated interleukin-8 production); physiological function (enzyme overexpression increases the abundance of NAD+ and the activation of the sirtuins SIRT1 and SIRT6)
Source tissue: 2fTGH cell; A-549 cell; DAUDI cell; fibroblast; HEK-293 cell; HeLa cell; HT-1080 cell; Huh-7 cell; THP-1 cell; umbilical vein endothelial cell
Subunits: x * 38000, SDS-PAGE
Names used: NT5C3A; PN-1; pyrimidine 5'-nucleotidase

Krug, U.; Alexander, N.S.; Stein, R.A.; Keim, A.; Mchaourab, H.S.; Straeter, N.; Meiler, J. Characterization of the domain orientations of E. coli 5'-nucleotidase by fitting an ensemble of conformers to DEER distance distributions (2016), Structure, 24, 43-56 .
Organisms: Escherichia coli
Protein: ushA (P07024)
Natural substrates and products: a 5'-ribonucleotide + H2O -> a ribonucleoside + phosphate
Substrates and products: 5'-AMP + H2O -> adenosine + phosphate
Inhibitors (-): alpha,beta-methylene-ADP
Variants: K191C/G398C (the mutations affect the enzyme activity); K191C/K532C (the mutations affect the enzyme activity); K191C/Q452C (the mutations affect the enzyme activity); T124C/G398C (the mutations affect the enzyme activity); T124C/K532C (the mutations affect the enzyme activity); T124C/Q452C (the mutations affect the enzyme activity)
Names used: 5NT

Bradaschia-Correa, V.; Josephson, A.M.; Egol, A.J.; Mizrahi, M.M.; Leclerc, K.; Huo, J.; Cronstein, B.N.; Leucht, P. Ecto-5'-nucleotidase (CD73) regulates bone formation and remodeling during intramembranous bone repair in aging mice (2017), Tissue Cell, 49, 545-551 .
Organisms: Mus musculus
Protein: Nt5e (Q61503)
Function: malfunction (enzyme deficient mice exhibit decreased callus size after intramembranous bone repair and reduced alkaline phosphatase activity during intramembranous bone healing. Enzyme deficiency leads to decreased osteoclast activity during the remodeling phase of intramembranous bone healing)
Localisation: cytoplasm; membrane
Names used: CD73; ecto-5'-nucleotidase

Trummal, K.; Samel, M.; Aaspollu, A.; Tonismaegi, K.; Titma, T.; Subbi, J.; Siigur, J.; Siigur, E. 5'-Nucleotidase from Vipera lebetina venom (2015), Toxicon, 93, 155-163 .
Organisms: Macrovipera lebetina
Protein: W8EFS0
Natural substrates and products: 5'-AMP + H2O -> adenosine + phosphate
Substrates and products: 5'-AMP + H2O -> adenosine + phosphate (best substrate); 5'-GMP + H2O -> guanosine + phosphate; ADP + H2O -> 5'-AMP + phosphate; ATP + H2O -> ADP + phosphate (lowest activity); no activity with 3'-AMP, 3',5'-cAMP, and 3',5'-cGMP
Metals and ions: Mn2+ (the enzyme activity is enhanced by Mn2+ (170% activity at 5 mM))
Inhibitors (-): Ca2+ (89.5% residual activity at 5 mM); Cu2+ (3.9% residual activity at 5 mM); EDTA; Fe3+ (3.3% residual activity at 5 mM); Mg2+ (80.9% residual activity at 5 mM); vanillic acid; Zn2+ (2.1% residual activity at 5 mM)
Function: physiological function (the enzyme strongly inhibits ADP- or collagen-induced platelet aggregation)
Source tissue: venom
Subunits: homodimer (2 * 60000, SDS-PAGE)
Molecular weight: 120000 Da (gel filtration)
Thermal stability: 10-60 °C (the enzyme is stable from 10-37°C. The activity of the enzyme decreases after heating at 37°C, at 50°C approximately two third of the activity is left, at 60°C the activity is almost entirely lost)
Purification: DEAE-Toyopearl column chromatography, CM52 cellulose column chromatography, Superdex 200 gel filtration, and Sephadex G-100 gel filtration
Names used: 5'-NT